Relations of Homo sapiens HACD4 in Comparative Toxicogenomics Database, through Pathway Commons
Gene-to-gene relations here were derived automatically, often by joining two papers through a shared chemical. They need not mean that one gene acts on the other.

HACD4 has its expression controlled by INS [PMID 28628672]; NOG [PMID 27188386].
HACD4 is affected by (-)-epigallocatechin 3-gallate [PMID 22079256]; 17beta-estradiol [PMID 20660070]; 2-palmitoylglycerol [PMID 37199045]; 3-isobutyl-1-methyl-7H-xanthine [PMID 28628672]; Arsenic Trioxide [PMID 26705709]; CGP 52608 [PMID 28238834]; N(alpha)-methyl-L-tryptophan [PMID 31054353]; all-trans-retinoic acid [PMID 33167477]; aristolochic acid A [PMID 33212167]; arsenite(3-) [PMID 23974009]; atrazine [PMID 22378314]; bilirubin IXalpha [PMID 20196124]; bisphenol A [PMID 28628672, 29275510, 30951980, 32156529, 34947998]; crocidolite asbestos [PMID 29523930]; dexamethasone [PMID 28628672]; dorsomorphin [PMID 27188386]; doxorubicin [PMID 29803840]; entinostat [PMID 27188386]; hydrogen peroxide [PMID 21179406]; indometacin [PMID 28628672]; methylmercury chloride [PMID 28001369]; nickel sulfate [PMID 22714537]; phenylmercury acetate [PMID 26272509, 27188386]; potassium chromate [PMID 22079256]; progesterone [PMID 20660070].
HACD4 is affected by silicon dioxide [PMID 25895662]; trichostatin A [PMID 24935251, 26272509, 27188386]; triclosan [PMID 30510588]; valproic acid [PMID 23179753, 24383497, 25979313, 26272509, 27188386, 28001369].
HACD4 is in a complex with RORA.